superpathway of polyamine biosynthesis III (MetaCyc pathway)

8 reactions in ModelSEED biochemistry, ordered through shared intermediates.

1. ATP + L-Aspartate <=> ADP + 4-Phospho-L-aspartate
  ATP:L-aspartate 4-phosphotransferase, rxn00337; EC 2.7.2.4; dG'0 4.6 +/- 0.0 kcal/mol (openTECR)
2. NADP + Phosphate + L-Aspartate4-semialdehyde <=> NADPH + H+ + 4-Phospho-L-aspartate
  L-Aspartate-4-semialdehyde:NADP+ oxidoreductase (phosphorylating), rxn01643; EC 1.2.1.11; dG'0 -2.1 +/- 1.0 kcal/mol (openTECR)
3. L-Glutamate + L-Aspartate4-semialdehyde <=> 2-Oxoglutarate + L-2,4-Diaminobutyrate
  L-2,4-diaminobutyrate:2-oxoglutarate 4-aminotransferase, rxn04786; EC 2.6.1.-, 2.6.1.76
4. H+ + L-2,4-Diaminobutyrate => CO2 + 1,3-Propanediamine
  L-2,4-diaminobutanoate carboxy-lyase, rxn07465; EC 4.1.1.86
5. NADPH + H+ + L-Aspartate4-semialdehyde + 1,3-Propanediamine => H2O + NADP + Carboxynorspermidine
  carboxynorspermidine:NADP+ oxidoreductase, rxn15948; EC 1.5.1.-, 1.5.1.43
6. Carboxynorspermidine => CO2 + Bis(3-aminopropyl)amine
  carboxynorspermidine carboxy-lyase (norspermidine-forming), rxn15950; EC 4.1.1.-, 4.1.1.96
7. NADPH + H+ + Putrescine + L-Aspartate4-semialdehyde => H2O + NADP + Carboxyspermidine
  carboxyspermidine:NADP+ oxidoreductase, rxn15947; EC 1.5.1.-, 1.5.1.43
8. H+ + Carboxyspermidine => CO2 + Spermidine
  carboxyspermidine carboxy-lyase (spermidine-forming), rxn15949; EC 4.1.1.-, 4.1.1.96

Classes: Amine and Polyamine Biosynthesis

Contains: norspermidine biosynthesis; spermidine biosynthesis II